Methionine import ATP-binding protein MetN (gene METN, UniProt Q8DY54, HMDBP13336)

Organism: Streptococcus agalactiae 2603V/R
EC: 7.4.2.11
Specific function: Part of the ABC transporter complex MetNIQ involved in methionine import. Responsible for energy coupling to the transport system.
Domains: ABC_tran (PF00005), NIL (PF09383)

Pathways
ABC transporters (map02010)

Gene Ontology
Cellular component: plasma membrane
Molecular function: ATP binding; ABC-type D-methionine transporter activity

References
PMID 12200547